mycocerosyl-MAS (cpd36435) in ModelSEED biochemistry

formula C38H70N3O9PR4S, charge 0; SMILES *CCCCCCCCCCCCC[C@@H](*)C[C@@H](C)C[C@@H](C)C[C@@H](C)C(=O)SCCNC(=O)CCNC(=O)[C@H](O)C(C)(C)COP(=O)([O-])OC[C@H]([NH2+]*)C(*)=O

Synonyms: a mycocerosyl-[mycocerosic acid synthase]

MetaCyc mycocerosyl-MAS

Formed in:
- 2 NADPH + 3 H+ + D-methylmalonyl-CoA + Long-Chain-Acyl-ACPs <=> H2O + 2 NADP + CoA + CO2 + mycocerosyl-MAS (rxn42060)
Consumed in:
- Phthiocerols + 2 mycocerosyl-MAS <=> 2 ACP + CPD-18612 (rxn45242)
- 2 mycocerosyl-MAS + Phenolphthiocerols <=> 2 ACP + CPD-18669 (rxn47562)